CREM (cAMP responsive element modulator)
Homo sapiens, OmniPath curated transcription factor targets

Targets, with the resources that list them (26):
- ACE (angiotensin I converting enzyme): CollecTRI, DoRothEA, ExTRI, TRRUST; PMID 8901568
- ACR (acrosin): CollecTRI, DoRothEA, TRRUST; PMID 11500964
- CCL4 (C-C motif chemokine ligand 4): CollecTRI, CytReg, DoRothEA, ExTRI, TRRUST; PMID 16443828
- CCNA1 (cyclin A1): CollecTRI, DoRothEA, TRRUST; PMID 7760825
- CCNA2 (cyclin A2): CollecTRI, DoRothEA, ExTRI, GEREDB, JASPAR, TRRUST; PMID 15024072, 15752744, 7760825, 9280058
- CD247 (CD247 molecule): CollecTRI, DoRothEA, DoRothEA-A, ExTRI, HTRI, HTRIdb, TRRUST; PMID 16237091
- CREB1 (cAMP responsive element binding protein 1): CollecTRI, DoRothEA, ExTRI, NTNU.Curated, TRRUST; PMID 11988318, 18784739, 9806361
- DUSP1 (dual specificity phosphatase 1): CollecTRI, DoRothEA, HOCOMOCO, TRRUST; PMID 21325296
- DUSP4 (dual specificity phosphatase 4): CollecTRI, DoRothEA, TRRUST; PMID 21325296
- FASLG (Fas ligand): CollecTRI, DoRothEA, ExTRI, NTNU.Curated, TRRUST; PMID 11754361
- FHL5 (four and a half LIM domains 5): TRRUST; PMID 16687568
- FOS (Fos proto-oncogene, AP-1 transcription factor subunit): CollecTRI, DoRothEA, ExTRI, FANTOM4, IntAct, TRRUST; PMID 15322221, 17056544, 17185632, 21757709
- G6PD (glucose-6-phosphate dehydrogenase): CollecTRI, DoRothEA, TRRUST; PMID 17273168
- GPX4 (glutathione peroxidase 4): CollecTRI, DoRothEA, ExTRI, GEREDB, TRRUST; PMID 15225122
- IL2 (interleukin 2): CollecTRI, CytReg, DoRothEA, DoRothEA-A, ExTRI, HTRI, HTRIdb, IntAct, SIGNOR, TRRUST; PMID 10586058, 11238674, 12370343, 12626549, 15322221, 15841182, 17056544, 17237447 and 6 more
- IL5RA (interleukin 5 receptor subunit alpha): CollecTRI, DoRothEA, ExTRI, TRRUST; PMID 9742933
- LDHC (lactate dehydrogenase C): CollecTRI, DoRothEA, TRRUST; PMID 9510963
- MC2R (melanocortin 2 receptor): CollecTRI, DoRothEA, ExTRI, TRRUST; PMID 17712720
- PLAT (plasminogen activator, tissue type): CollecTRI, DoRothEA, TRRUST; PMID 9851700
- SLC5A5 (solute carrier family 5 member 5): CollecTRI, DoRothEA, ExTRI, GEREDB, TRRUST; PMID 18202121, 22510021
- STAR (steroidogenic acute regulatory protein): CollecTRI, DoRothEA, ExTRI, NTNU.Curated, TRRUST; PMID 15550512, 19150388, 22253417
- TAC1 (tachykinin precursor 1): PAZAR; PMID 11160316
- TAF4 (TATA-box binding protein associated factor 4): CollecTRI, DoRothEA, ExTRI, TRRUST; PMID 10409662
- TBP (TATA-box binding protein): CollecTRI, DoRothEA, TRRUST; PMID 10409662
- TH (tyrosine hydroxylase): CollecTRI, DoRothEA, ExTRI, GEREDB, TRRUST; PMID 10660577, 11108136, 11438978, 20367754, 8810303
- ZAP70 (zeta chain of T cell receptor associated protein kinase 70): CollecTRI, DoRothEA, TRRUST; PMID 16237091
